Candidate Homo sapiens genes, from OCR of the figure and alias matching: GAS1, SMO, SUFU, ZIC2, RAB23, GSK3B, NLK, NOTUM, CER1, APC, SMAD3, BAMBI, SOST, SKP1, CUL1, ROCK2, RHOA, INVS

Caption: The distribution of differentially expressed genes in astrocytes following hypoxia+ hypothermia vs. hypoxia: (A) Within the Hedgehog signaling pathway, (B) Within the Wnt signaling pathway in primary human cortical astrocytes being cultured under hypoxic conditions (5% O2) for 6 h with or without hypothermic intervention (32°C after 2 h; maintaining hypoxia for 6 h) (adapted from KEGG website: www.genome.jp/kegg). The significant up- and down-regulated genes, indicated with red + signs, were identified using DAVID/KEGG enrichment analysis of microarray data (n = 2).
Paper: Transcriptome Analysis of Gene Expression Provides New Insights into the Effect of Mild Therapeutic Hypothermia on Primary Human Cortical Astrocytes Cultured under Hypoxia. Mootaz M. Salman, et al. Front Cell Neurosci. 2017;11:386. PMC5735114, Figure 2
Pathway figure: Distribution of differentially expressed genes in astrocytes following hypoxia+ hypothermia vs
